Organism: Homo sapiens

Steps, following the curated links (steps without a link are placed after those that make their inputs):

Step 1. SREBP1A,1C,2:SCAP binds CopII Coat Complex
Reaction: SREBP1A,1C,2:SCAP + SAR1B:GTP:SEC23:SEC24 => SREBP1A,1C,2:SCAP:Cop II Coat
Location: endoplasmic reticulum membrane
SREBPs (SREBP1A, SREBP1C, SREBP2, also known as SREBFs) are transmembrane proteins that bind SCAP in the endoplasmic reticulum membrane. In the presence of cholesterol or oxysterols SCAP:SREBP1A/1C/2 binds INSIG and is retained in the endoplasmic reticulum. At cholesterol concentrations below 5 mol% SCAP changes conformation, SCAP:SREBP1A/1C/2 loses interaction with INSIG, binds the CopII coat complex, and is translocated to the Golgi.
Where:
  SREBP1A,1C,2:SCAP = complex of 4 SREBF1A,1C,2, SCAP tetramer
  SREBF1A,1C,2 = any of SREBF1-1, SREBF1-3, SREBF2(1-1141)
  SCAP tetramer = complex of 4 SCAP
  SAR1B:GTP:SEC23:SEC24 = complex of SEC23:SEC24, SAR1B:GTP
  SEC23:SEC24 = complex of SEC23A, SEC24
  SEC24 = any of SEC24A, SEC24B, SEC24C, SEC24D
  SAR1B:GTP = complex of GTP, SAR1B
  SREBP1A,1C,2:SCAP:Cop II Coat = complex of SREBP1A,1C,2:SCAP, 4 SAR1B:GTP:SEC23:SEC24
Next: step 2

Step 2. SREBP1A,1C,2:SCAP translocates to the Golgi
Reaction: SREBP1A,1C,2:SCAP:Cop II Coat [endoplasmic reticulum membrane] => SREBP1A,1C,2:SCAP [Golgi membrane]
In low concentrations of cholesterol SCAP interacts with Sec24 of the CopII coat complex causing SCAP:SREBP1A/1C/2 to be transported with the CopII complex from the endoplasmic reticulum to the Golgi.
Next: step 3

Step 3. S1P hydrolyzes SREBP1A,1C,2
Reaction: SREBP1A,1C,2:SCAP => SCAP tetramer + 4 SREBF1A,1C,2 cleaved by S1P
Location: Golgi membrane
Enzyme or catalyst: MBTPS1, serine-type endopeptidase activity (EC 3.4.21.-)
S1P (MBTPS1, SKI-1), a membrane-bound protease in the Golgi, cleaves the intralumenal loop of SREBP1A/1C/2 (SREBF1A/1C/2), releasing the N-terminal domain of SREBP1A/1C/2, which remains bound to the membrane.
Where:
  SREBF1A,1C,2 cleaved by S1P = any of SREBF1-1(1-530), SREBF1-3, SREBF2(1-522)
References, PMID: 10428864, 8674110, 8156598, 9488713, 17449569, 10644685
Next: step 4

Step 4. S2P hydrolyzes SREBP1A,1C,2
Reaction: SREBF1A,1C,2 cleaved by S1P [Golgi membrane] => SREBF1A,1C,2 cleaved by S2P [cytosol]
Enzyme or catalyst: MBTPS2 [Golgi membrane], metalloendopeptidase activity (EC 3.4.24.-)
S2P(MBTPS2), a membrane-bound protease in the Golgi, cleaves within the transmembrane region of SREBP1A/1C/2 (SREBF1A/1C/2), releasing the N-terminal domain of SREBP1A/1C/2 into the cytosol.
Where:
  SREBF1A,1C,2 cleaved by S2P = any of SREBF1-1(1-490), SREBF1-3, SREBF2(1-484)
References, PMID: 8674110, 9659902, 8156598, 10805775
Next: step 5

Step 5. SREBP1A,1C,2 binds SREBP1A,1C,2 forming dimers
Reaction: 2 SREBF1A,1C,2 cleaved by S2P => SREBP1A,1C,2 dimer
Location: cytosol
The N-terminal domains of SREBPs (SREBP1A/1C/2, SREBFs) dimerize via interaction of their helix-loop-helix leucine zipper domains (Nagoshi and Yoneda 2001).
Where:
  SREBP1A,1C,2 dimer = complex of 2 SREBF1A,1C,2 cleaved by S2P
References, PMID: 11283257
Next: step 6

Step 6. SREBP1A,1C,2 binds Importin beta-1
Reaction: SREBP1A,1C,2 dimer + KPNB1 => SREBP1A,1C,2:Importin beta-1
Location: cytosol
Enzyme or catalyst: KPNB1, nuclear import signal receptor activity
SREBP2 dimer (also called SREBF2 dimer) and, by inference SREBP1A,1C dimer, binds Importin beta-1 via the helix-loop-helix leucine zipper domain of SREBP1A,1C,2 (Nagoshi et al. 1999, Di Pardo et al. 2020).
Where:
  SREBP1A,1C,2:Importin beta-1 = complex of SREBP1A,1C,2 dimer, KPNB1
References, PMID: 31875875, 10397761
Next: step 7
Leads on, in another pathway, to: SREBP1A,2 binds the PMVK promoter

Step 7. SREBP1A,1C,2 translocates to the nucleus
Reaction: SREBP1A,1C,2:Importin beta-1 [cytosol] => SREBF1A,1C,2:Importin beta-1 [nucleoplasm]
The N-terminal domain of SREBP1A,1C,2 (SREBF1A,1C,2) dimerizes and is imported from the cytosol into the nucleus by importin-beta (Nagoshi et al. 1999, Nagoshi and Yoned 2001, Lee et al. 2003, Di Pardo et al. 2020). In the nucleus the dimers bind DNA (Parraga et al. 1998) and activate transcription (Datta and Osborne 2005).
Where:
  SREBF1A,1C,2:Importin beta-1 = complex of SREBP1A,1C,2 dimer, KPNB1
References, PMID: 8674110, 8156598, 14645851, 11283257, 31875875, 15550381, 10397761, 9634703
Next: step 8

Step 8. SREBP1A,1C,2:Importin beta-1 dissociates
Reaction: SREBF1A,1C,2:Importin beta-1 + Ran-GTP => Importin-beta:Ran GTP complex + SREBP1A,1C,2 dimer
Location: nucleoplasm
Enzyme or catalyst: Ran-GTP, importin-alpha family protein binding
SREBP1A/1C/2 (SREBF1A/1C/2) dimer dissociates from Importin beta-1 in response to Ran-GTP in the nucleoplasm (Nagoshi et al. 1999).
Where:
  Ran-GTP = complex of RAN, GTP
  Importin-beta:Ran GTP complex = complex of Ran-GTP, KPNB1
References, PMID: 10397761
Leads on, in another pathway, to: SREBP1A,1C binds the SCD gene; SREBP1A,2 binds the GGPS1 promoter; SREBP1A,1C,2 binds the ELOVL6 promoter; SREBP1A,1C binds the ACACB promoter; SREBP1A,2 binds the LSS promoter; SREBP1A,2 binds the IDI1 promoter; SREBP1A,2 binds the SC5DL promoter; SREBP1A,1C,2 binds the FDFT1 promoter; SREBP1A,1C binds the FASN promoter; SREBP1A,2 binds the DHCR7 promoter; SREBP1A,2 binds the MVK promoter; SREBP1A,1C,2 binds the ACACA promoter; SREBP1A,2 binds the HMGCR promoter; SREBP1A,1C,2 binds the TM7SF2 promoter; SREBP1A,1C binds the GPAM promoter; SREBP1A,2 binds the MVD promoter; SREBP1A,2 binds the CYP51A1 promoter; SREBP1A,1C,2 binds the HMGCS1 promoter; SREBP1A,1C,2 binds the FDPS promoter; SREBP1A,2 binds the SQLE promoter

Step 9. SREBP1A,1C,2 binds SCAP:cholesterol:INSIG and is retained in the endoplasmic reticulum
Reaction: 4 INSIG + SREBP1A,1C,2:SCAP + 4 CHOL => SREBP1A,1C,2:SCAP:cholesterol:INSIG
Location: endoplasmic reticulum membrane
SREBPs (SREBP1A/1C/2, SREBFs) bind SCAP in the endoplasmic reticulum membrane. Luminal loop 1 of SCAP binds cholesterol which prevents SCAP from interacting with Sec24 in the CopII coat complex and allows SCAP to interact with INSIG instead. These interactions retain SCAP:SREBP1A/1C/2 in the endoplasmic reticulum. The order of assembly of the SREBP1A/1C/2:SCAP:cholesterol:INSIG complex is unknown.
Where:
  INSIG = any of INSIG1, INSIG2
  CHOL = cholesterol
  SREBP1A,1C,2:SCAP:cholesterol:INSIG = complex of 4 INSIG, 4 SREBF1A,1C,2, SCAP:cholesterol
  SCAP:cholesterol = complex of SCAP tetramer, 4 CHOL

Step 10. SREBP1A,1C,2 binds SCAP:INSIG:oxysterol and is retained in the endoplasmic reticulum
Reaction: SREBP1A,1C,2:SCAP + 4 INSIG:oxysterol => SREBP1A,1C,2:SCAP:INSIG:oxysterol
Location: endoplasmic reticulum membrane
INSIG binds oxysterols and the INSIG:oxysterol complex interacts with SCAP subunits of the SREBP1A/1C/2:SCAP (SREBF1A/1C/2:SCAP) complex. This interaction retains the SREBP1A/1C/2:SCAP:INSIG:oxysterol complex in the endoplasmic reticulum. The order of assembly of the SREBP1A/1C/2:SCAP:INSIG:oxysterol complex is unknown.
Where:
  INSIG:oxysterol = complex of INSIG, oxysterol
  SREBP1A,1C,2:SCAP:INSIG:oxysterol = complex of 4 SREBF1A,1C,2, SCAP tetramer, 4 INSIG:oxysterol

Genes (sub-pathways included) (55): ACACA, ACACB, CARM1, CHD9, CREBBP, CYP51A1, DHCR7, ELOVL6, FASN, FDFT1, FDPS, GGPS1, GPAM, HELZ2, HMGCR, HMGCS1, IDI1, INSIG1, INSIG2, KPNB1, LSS, MBTPS1, MBTPS2, MED1, MTF1, MVD, MVK, NCOA1, NCOA2, NCOA6, NFYA, NFYB, NFYC, PMVK, PPARA, RAN, RXRA, SAR1B, SC5D, SCAP, SCD, SEC23A, SEC24A, SEC24B, SEC24C, SEC24D, SMARCD3, SP1, SQLE, SREBF1, SREBF2, TBL1X, TBL1XR1, TGS1, TM7SF2

These steps make up the pathway: Regulation of cholesterol biosynthesis by SREBP (SREBF)
Reactome R-HSA-1655829; GO: regulation of cholesterol biosynthetic process (GO:0045540)

Part of: Metabolism of steroids
Sub-pathways:
- Activation of gene expression by SREBF (SREBP)

Sterol regulatory element binding proteins (SREBPs, SREBFs) respond to low cholesterol concentrations by transiting to the nucleus and activating genes involved in cholesterol and lipid biosynthesis (reviewed in Brown and Goldstein 2009, Osborne and Espenshade 2009, Weber et al. 2004).
Newly synthesized SREBPs are transmembrane proteins that bind SCAP in the endoplasmic reticulum (ER) membrane. SCAP binds cholesterol which causes a conformational change that allows SCAP to interact with INSIG, retaining the SCAP:SREBP complex in the ER. INSIG binds oxysterols, which cause INSIG to bind SCAP and retain SCAP:SREBP in the endoplasmic reticulum.
In low cholesterol (below about 5 mol%) SCAP no longer interacts with cholesterol or INSIG and binds Sec24 of the CopII coat complex instead. Thus SCAP:SREBP transits with the CopII complex from the ER to the Golgi. In the Golgi SREBP is cleaved by S1P and then by S2P, releasing the N-terminal fragment of SREBP into the cytosol. The N-terminal fragment is imported to the nucleus by importin-beta and then acts with other factors, such as SP1 and NF-Y, to activate transcription of target genes. Targets of SREBP include the genes encoding all enzymes of cholesterol biosynthesis and several genes involved in lipogenesis. SREBP2 most strongly activates cholesterol biosynthesis while SREBP1C most strongly activates lipogenesis.
References, PMID: 15457548, 19933148, 18974038